Sesquiterpene biosynthesis in Cochliobolus sativus (Common root rot and spot blotch fungus) (Bipolaris sorokiniana)

Class: Sesquiterpene biosynthesis

Member: Cytochrome P450 monooxygenase BipB, UniProt A0A8H5Z7T4, EC 1.-.-.-
  Cofactors: heme
  Location: Membrane; Single-pass membrane protein
  Function: Cytochrome P450 monooxygenase; part of the minimal biosynthetic bip cluster that mediates the biosynthesis of bridged polycyclic sesquiterpenoids derived from sativene, isosativene, and longifolene (PubMed:38417166). The sesquiterpene cyclase BipA acts as a versatile cyclase that converts farnesyl diphosphate (FPP) into (-)-sativene as the dominant product and (-)-isosativene and (-)-longifolene as minor ones (PubMed:38417166). The cytochrome P450 monooxygenase BipB then hydroxylates different enantiomeric sesquiterpenes, such as (-)-longifolene and (+)-longifolene, at C-15 and C-14 (PubMed:38417166). The C-15- or both C-15- and C-14-hydroxylated products are further oxidized by unclustered oxidases, resulting in a structurally diverse array of sesquiterpenoids (PubMed:38417166). The BipB-catalyzed hydroxylation at C-15 serves as an initiator for the oxidation by the unclustered oxidases (PubMed:38417166).
  Evidence for the pathway: experimental (PMID:38417166)
Member: Terpene synthase BipA, gene BipA, UniProt A0A8H5Z7W4, EC 4.2.3.-
  Cofactors: Mg(2+)
  Function: Sesquiterpene cyclase; part of the minimal biosynthetic bip cluster that mediates the biosynthesis of bridged polycyclic sesquiterpenoids derived from sativene, isosativene, and longifolene (PubMed:38417166). The sesquiterpene cyclase BipA acts as a versatile cyclase that converts farnesyl diphosphate (FPP) into (-)-sativene as the dominant product and (-)-isosativene and (-)-longifolene as minor ones (PubMed:38417166). The cytochrome P450 monooxygenase BipB then hydroxylates different enantiomeric sesquiterpenes, such as (-)-longifolene and (+)-longifolene, at C-15 and C-14 (PubMed:38417166). The C-15- or both C-15- and C-14-hydroxylated products are further oxidized by unclustered oxidases, resulting in a structurally diverse array of sesquiterpenoids (PubMed:38417166). The BipB-catalyzed hydroxylation at C-15 serves as an initiator for the oxidation by the unclustered oxidases (PubMed:38417166).
  Evidence for the pathway: experimental (PMID:38417166)
